# PRKCE (protein kinase C epsilon)

Organism: Homo sapiens
Source: iPTMnet

Substrates (phosphorylation sites) (34):
- GRM5 (glutamate metabotropic receptor 5): S840 (HPRD); PMID 15894802
- PRKCE (protein kinase C epsilon): S729 (HPRD); T703 (HPRD); S234 (neXtProt); S316 (neXtProt); S368 (neXtProt); S729 (SIGNOR); S368 (UniProt); S729 (UniProt); PMID 16810323, 18691976, 11062054, 18237277, 11964154, 19662078
- KAT5 (lysine acetyltransferase 5): S300 (neXtProt); T298 (neXtProt); PMID 17851107
- PRKD1 (protein kinase D1): S738 (neXtProt); S742 (neXtProt); PMID 12407104
- LCK (LCK proto-oncogene, Src family tyrosine kinase): S166 (neXtProt); PMID 11854322
- NLRP5 (NLR family pyrin domain containing 5): S331 (neXtProt); S331 (SIGNOR); PMID 19542546
- SLC4A3 (solute carrier family 4 member 3): S67 (HPRD); S67 (SIGNOR); PMID 11739292
- TICAM2 (TIR domain containing adaptor molecule 2): S16 (neXtProt); S16 (SIGNOR); PMID 16757566
- OCLN (occludin): T404 (SIGNOR); T424 (SIGNOR); T438 (SIGNOR); PMID 21545357
- NSF (N-ethylmaleimide sensitive factor, vesicle fusing ATPase): S460 (neXtProt); T461 (neXtProt); PMID 20962217
- FGFR1 (fibroblast growth factor receptor 1): S779 (SIGNOR); PMID 23564461
- KRT18 (keratin 18): S53 (HPRD); PMID 1374067, 17924679, 18669648, 19007248, 20068231, 7523419
- CHAT (choline O-acetyltransferase): S558 (HPRD); S594 (HPRD); S440 (HPRD); S476 (HPRD); S464 (SIGNOR); S465 (SIGNOR); S558 (SIGNOR); S594 (SIGNOR); PMID 15381704
- CTNND1 (catenin delta 1): S268 (RLIMS-P); S268 (SIGNOR); PMID 27516388, 21251911, 23542175
- ADAP1 (ArfGAP with dual PH domains 1): S87 (HPRD); T276 (HPRD); PMID 12893243
- RAB11A (RAB11A, member RAS oncogene family): S177 (neXtProt); PMID 22188018
- PPP1R14A (protein phosphatase 1 regulatory inhibitor subunit 14A): T38 (HPRD); T38 (SIGNOR); PMID 15003508, 32471307
- IQGAP1 (IQ motif containing GTPase activating protein 1): S1443 (neXtProt); S1443 (SIGNOR); PMID 15695813, 15355962, 21349850
- GAD1 (glutamate decarboxylase 1): T91 (HPRD); PMID 15147202
- GJA1 (gap junction protein alpha 1): S368 (neXtProt); S365 (SIGNOR); S369 (SIGNOR); S373 (SIGNOR); PMID 21273554, 16474210
- VIM (vimentin): S7 (neXtProt); PMID 16270034
- BAD (BCL2 associated agonist of cell death): S75 (neXtProt); S118 (SIGNOR); S75 (SIGNOR); S99 (SIGNOR); PMID 20566643, 20179209
- RPS6KB2 (ribosomal protein S6 kinase B2): S473 (SIGNOR); PMID 12529391
- TRPV1 (transient receptor potential cation channel subfamily V member 1): S502 (HPRD); S775 (HPRD); S801 (HPRD); S821 (HPRD); T145 (HPRD); T705 (HPRD); S502 (neXtProt); S801 (neXtProt); S502 (SIGNOR); S801 (SIGNOR); PMID 11884385, 14523239
- NOS3 (nitric oxide synthase 3): T495 (SIGNOR); PMID 24379783
- PRKD2 (protein kinase D2): S706 (neXtProt); S710 (neXtProt); S876 (neXtProt); S706 (SIGNOR); S710 (SIGNOR); S876 (SIGNOR); PMID 12058027
- FGFR2 (fibroblast growth factor receptor 2): S782 (neXtProt); S782 (SIGNOR); PMID 23564461
- STAT3 (signal transducer and activator of transcription 3): S727 (neXtProt); S727 (SIGNOR); PMID 17875724, 16418226
- KIR3DL1 (killer cell immunoglobulin like receptor, three Ig domains and long cytoplasmic tail 1): S415 (SIGNOR); PMID 17911614
- ATF2 (activating transcription factor 2): T52 (SIGNOR); PMID 22304920
- GABRG2 (gamma-aminobutyric acid type A receptor subunit gamma2): S366 (neXtProt); PMID 17875639
- OPRD1 (opioid receptor delta 1): S344 (HPRD); S344 (SIGNOR); PMID 11085981
- GAP43 (growth associated protein 43): S41 (neXtProt); PMID 8694767
- SCN10A (sodium voltage-gated channel alpha subunit 10): S1451 (neXtProt); PMID 22426212
